# PMR6, putative pectate lyase (Arabidopsis thaliana)

Lipid-related gene in the LIPID MAPS Proteome Database (LMP011008). Gene ID 824657. UniProt Q93Z04.

Synonyms: powdery mildew resistant 6
EC Number: 4.2.2.2
Summary: Powdery mildew resistant mutant encodes a pectate lyase-like protein
KEGG pathways: Pentose and glucuronate interconversions
GO function: metal ion binding (IEA); pectate lyase activity (ISS)
GO process: cell wall modification involved in multidimensional cell growth (IMP); defense response, incompatible interaction (IMP); pectin catabolic process (IEA)
GO component: anchored component of membrane (TAS); anchored component of plasma membrane (ISS)
Domains: AmbAllergen; Pectate lyase/Amb allergen; Pectin lyase fold; Pectin lyase fold/virulence factor